Pathway figure: Proposed sequence of steps in the pathogenesis of salt-dependent hypertension
Paper: The Pump, the Exchanger and Endogenous Ouabain: Signaling Mechanisms that Link Salt Retention to Hypertension. Mordecai P. Blaustein, et al. Hypertension. ;53(2):291-298. PMC2727927, F2

Caption: Proposed sequence of steps in the pathogenesis of salt-dependent hypertension. The “interventions,” listed at the left, indicate some of the pharmacologic and genetic manipulations that were used to test the proposed sequence, as discussed in this review. Genotype nomenclature for genetically-engineered mice is given in the text and in and legends. Interventions shown in green increase traffic through the pathway and promote BP elevation; those shown in red block traffic through the pathway and prevent BP elevation or lower BP. Modified from Ref. .
